STAT6 (Homo sapiens): relations recorded in Comparative Toxicogenomics Database
Pathway Commons computed the links between genes from records about chemicals. Many just mean that two genes share a chemical or a treatment in the cited papers.

STAT6 controls expression of CNR1 [PMID 17041005]; GATA3 [PMID 8602263, 9736340, 16319112, 16434616, 21521737, 23920117]; OPRM1 [PMID 8602263, 9736340, 10586089, 11572871, 11839568, 14634100 and 4 more].
STAT6 has its expression controlled by NFE2L2 [PMID 35092341]; NOG [PMID 27188386]; PIK3CA [PMID 20453058]; PPARA [PMID 19710929]; TXNRD1 [PMID 35092341].
STAT6 has its state changed by IL13 [PMID 23124025, 26091108]; IL4 [PMID 7544011, 7574495, 7760829, 8085155, 8602264, 8609418 and 10 more]; PPARG [PMID 32917723].
STAT6 is affected by (+)-catechin [PMID 15465739]; 1,2,5,6,9,10-hexabromocyclododecane [PMID 32466334]; 2,2',4,4'-Tetrabromodiphenyl ether [PMID 31675489]; 2,3,7,8-tetrachlorodibenzodioxine [PMID 20106945, 21632981, 24058054]; 2,4,6-tribromophenol [PMID 31675489]; 2,4-dibromophenyl 2,4,6-tribromophenyl ether [PMID 31675489]; 3,3',5,5'-tetrabromobisphenol A [PMID 31675489]; 4-hydroxynon-2-enal [PMID 12419474]; 4-tert-octylphenol [PMID 32466334]; 6alpha-methylprednisolone [PMID 11997017]; CGP 52608 [PMID 28238834]; Delta(9)-tetrahydrocannabinol [PMID 16434616, 17041005]; Fidarestat [PMID 21203431]; Flavonoids analog [PMID 15465739]; L-ascorbic acid [PMID 30597948]; N-benzyloxycarbonyl-L-leucyl-L-leucyl-L-leucinal [PMID 12459556]; Nicotine [PMID 18805435]; Resveratrol [PMID 22254182]; Sodium salicylate [PMID 19767084]; Zinc deficiency [PMID 18356318]; acetylsalicylic acid [PMID 19767084]; acrolein [PMID 32699268]; all-trans-retinoic acid [PMID 17118196, 33167477]; alpha-pinene [PMID 32699268]; alpinumisoflavone [PMID 23850732].
STAT6 is affected by aristolochic acid A [PMID 33212167]; atrazine [PMID 22378314]; benzo[a]pyrene [PMID 27901495]; bisphenol A [PMID 26063408, 29275510, 31675489, 32145629, 32466334, 34585602]; cadmium atom [PMID 32917723]; caffeine [PMID 35688186]; calcitriol [PMID 26091108]; calcium dichloride [PMID 25824407]; cannabidiol [PMID 27932991]; carbamazepine [PMID 24752500]; cisplatin [PMID 21765211, 27392435]; cobalt dichloride [PMID 19320972, 19376846]; copper(II) sulfate [PMID 19549813]; cyfluthrin [PMID 12755381]; decabromodiphenyl ether [PMID 31675489]; deguelin [PMID 19139008]; diclofenac [PMID 24752500]; dorsomorphin [PMID 27188386]; doxorubicin [PMID 29803840]; entinostat [PMID 26272509, 27188386]; geraniol [PMID 27683099]; histamine [PMID 12755381]; hydrogen peroxide [PMID 12755381]; isoquercitrin [PMID 30597948]; ivermectin [PMID 32959892].
STAT6 is affected by ketorolac [PMID 19767084]; lead(0) [PMID 19921347]; lipopolysaccharide [PMID 26091108]; lithium chloride [PMID 23527032]; methotrexate [PMID 24449571]; methyl methanesulfonate [PMID 23649840]; methylarsonous acid [PMID 22108045]; ozone [PMID 32699268, 35430440]; panobinostat [PMID 26272509, 27188386]; paracetamol [PMID 21420995, 29067470, 33387578]; phorbol 13-acetate 12-myristate [PMID 26091108]; pirinixic acid [PMID 19710929]; polyphenol [PMID 15465739]; reactive oxygen species [PMID 25800948]; sodium arsenite [PMID 29301061, 29361514]; sodium dodecyl sulfate [PMID 31734321]; sunitinib [PMID 31533062]; temozolomide [PMID 31758290]; tert-butyl hydroperoxide [PMID 12419474]; tofacitinib [PMID 21383241]; trichostatin A [PMID 24935251, 26272509, 27188386]; urethane [PMID 28818685]; valproic acid [PMID 23179753, 24383497, 25979313, 26272509, 27188386, 29154799]; volatile organic compound [PMID 32699268]; vorinostat [PMID 26272509, 27188386].
STAT6 is in a complex with FCER2; RORA.